Organisms with evidence: Arabidopsis thaliana, Escherichia coli str. K-12 substr. MG1655, Saccharomyces cerevisiae, Spinacia oleracea, Bifidobacterium bifidum, Sulfurisphaera tokodaii, Limosilactobacillus fermentum, Lactococcus lactis, Homo sapiens, Mycoplasmoides pneumoniae M129, Giardia duodenalis, Pyrococcus furiosus, Thermotoga maritima, Mycobacterium tuberculosis H37Rv, Pseudomonas aeruginosa, Pyrococcus horikoshii, Sus scrofa, Streptomyces sp. FR-008, Vibrio cholerae O1, Aggregatibacter actinomycetemcomitans, Aneurinibacillus thermoaerophilus, Yersinia pseudotuberculosis
Source: MetaCyc
The source copy stores no step order; order and directions below are inferred from shared metabolites.

Steps:
1. α-D-glucose 6-phosphate <=> β-D-fructofuranose 6-phosphate (EC 5.3.1.9)
   enzyme: phosphoglucose isomerase [Arabidopsis thaliana], encoded by PGI1 (At4g24620); located in plastid
   enzyme: glucose-6-phosphate isomerase [Escherichia coli], encoded by pgi (b4025); inhibited by phosphoenolpyruvate (competitive), D-gluconate 6-phosphate; located in cytosol
   enzyme: phosphohexose isomerase, gene not recorded; inhibited by Hg2+, Ni2+, Sr2+, Zn2+, Cd2+, D-gluconate 6-phosphate (competitive), D-ribulose 5-phosphate (competitive), D-ribose 5-phosphate (competitive)
   enzyme: glucose-6-phosphate isomerase [Saccharomyces cerevisiae], encoded by PGI1 (YBR196C)
   enzyme: glucose-6-phosphate isomerase, gene not recorded (protein cytosolic glucose-6-phosphate isomerase)
   enzyme: glucose-6-phosphate isomerase [Spinacia oleracea], encoded by GPIS; located in cytoplasm
   enzyme: glucose-6-phosphate isomerase [Bifidobacterium bifidum], encoded by pgi
   enzyme: glucose-6-phosphate isomerase [Sulfolobus tokodaii], encoded by ST0242 (STK_02420)
   enzyme: glucose-6-phosphate isomerase [Lactobacillus fermentum], encoded by fruI (Q83XM3)
   enzyme: glucose-6-phosphate isomerase [Lactococcus lactis], encoded by pgi (LL2168)
   enzyme: glucose-6-phosphate isomerase [Homo sapiens], encoded by GPI (P06744)
   enzyme: glucose-6-phosphate isomerase [Mycoplasma pneumoniae], encoded by pgi (MPN_250); located in cytosol
   enzyme: glucose-6-phosphate isomerase [Giardia intestinalis], encoded by GL50803_9115 (E2RTY6)
   enzyme: glucose-6-phosphate isomerase [Pyrococcus furiosus], encoded by pgiA (PF0196)
   enzyme: glucose-6-phosphate isomerase [Thermotoga maritima], encoded by pgi (TM_1385)
   enzyme: glucose-6-phosphate isomerase [Mycobacterium tuberculosis], encoded by pgi (Rv0946c); located in inner membrane (sensu Actinobacteria), cytosol
2. β-D-fructofuranose 6-phosphate <=> D-mannopyranose 6-phosphate (EC 5.3.1.8)
   enzyme: phosphomannose isomerase, gene not recorded
   enzyme: phosphomannose isomerase [Pseudomonas aeruginosa], encoded by algA (PA3551); activated by Co2+, Ni2+, Mg2+, Mn2+; inhibited by L-dithiothreitol
   enzyme: mannose-6-phosphate isomerase [Escherichia coli], encoded by manA (b1613); cofactors: Zn2+; inhibited by 5-phospho-D-arabinonohydroxamate (competitive); located in cytosol
   enzyme: phosphomannose isomerase [Pyrococcus horikoshii], encoded by PH0925 (O58649)
   enzyme: mannose-6-phosphate isomerase [Sulfolobus tokodaii], encoded by ST0242 (STK_02420)
   enzyme: phosphomannose isomerase, gene not recorded; inhibited by 2-deoxy-6-phospho-D-gluconate (competitive), D-erythrose 4-phosphate (competitive), D-mannitol 1-phosphate (competitive), D-mannonate 6-phosphate (competitive)
3. D-mannopyranose 6-phosphate <=> α-D-mannose 1-phosphate (EC 5.4.2.8)
   enzyme: phosphomannose mutase [Pyrococcus horikoshii], encoded by PH0923 (O58651)
   enzyme: phosphomannomutase [Mycoplasma pneumoniae], encoded by manB (MPN_066)
   enzyme: phosphomannomutase [Arabidopsis thaliana], encoded by AT2G45790 (At2g45790); activated by α-glucose 1,6-bisphosphate
   enzyme: phosphomannomutase, gene not recorded
   enzyme: phosphomannomutase [Escherichia coli], encoded by cpsG (b2048); located in cytosol
   enzyme: phosphomannomutase [Pseudomonas aeruginosa], encoded by algC (PA5322); cofactors: Mg2+
4. H+ + α-D-mannose 1-phosphate + GTP => GDP-α-D-mannose + diphosphate (EC 2.7.7.13)
   enzyme: GDP-D-mannose pyrophosphorylase [Sus scrofa], encoded by GMPP (Q9TRF4); activated by Mg2+ (allosteric)
   enzyme: mannose-1-phosphate-guanyltransferase, gene not recorded
   enzyme: GDP-D-mannose pyrophosphorylase [Pyrococcus horikoshii], encoded by PH0925 (O58649)
   enzyme: mannose-1-phosphate guanylyltransferase [Escherichia coli], encoded by cpsB (b2049); located in cytosol
   enzyme: GDP-D-mannose pyrophosphorylase [Pseudomonas aeruginosa], encoded by algA (PA3551); activated by Mn2+, Mg2+; inhibited by L-dithiothreitol
   enzyme: GDP-D-mannose pyrophosphorylase [Arabidopsis thaliana], encoded by CYT1 (At2g39770)
5. GDP-α-D-mannose => GDP-4-dehydro-α-D-rhamnose + H2O (EC 4.2.1.47)
   enzyme: GDP-mannose 4,6-dehydratase [Escherichia coli], encoded by gmd (b2053); cofactors: NADP+; activated by Mg2+, Ca2+; inhibited by GDP-L-fucose (competitive), p-chloromercuriphenylsulfonate, GDP-α-D-glucose; located in cytosol
   enzyme: GDP-D-mannose dehydratase, gene not recorded; cofactors: NADP+
   enzyme: GDP-D-mannose 4,6-dehydratase [Pseudomonas aeruginosa], encoded by gmd (PA5453); cofactors: NAD(P)H
   enzyme: GDP-mannose 4,6-dehydratase [Streptomyces sp. FR-008], encoded by fscMIII (Q6W5P5)
   enzyme: GDP-D-mannose 4,6-dehydratase [Vibrio cholerae], encoded by rfbD (VC_0243)
   enzyme: GDP-mannose 4,6-dehydratase [Arabidopsis thaliana], encoded by MUR1 (At3g51160); cofactors: NADPH
   enzyme: GDP-α-D-mannose 4,6-dehydratase [Aggregatibacter actinomycetemcomitans], encoded by gmd (Q9JRN5)
   enzyme: GDP-mannose 4,6-dehydratase [Aneurinibacillus thermoaerophilus], encoded by gmd
6. GDP-α-D-perosamine + 2-oxoglutarate <=> GDP-4-dehydro-α-D-rhamnose + L-glutamate (EC 2.6.1.102)
   enzyme: GDP-4-dehydro-6-deoxy-D-mannose-4-aminotransferase [Vibrio cholerae], encoded by rfbE (Q06953); cofactors: pyridoxal 5'-phosphate; activated by Mg2+ (allosteric)
7. GDP-4-dehydro-α-D-rhamnose + L-glutamate => 2-GDP-[(2S,3S,6R)-5-amino-6-methyl-3,6-dihydro-2H-pyran-3-ol] + 2-oxoglutarate + H2O + H+
   enzyme: GDP-4-dehydro-6-deoxy-α-D-mannose 3-dehydratase, gene not recorded (protein GDP-4-keto-6-deoxy-D-mannose-3-dehydrase subunit); cofactors: pyridoxamine 5'-phosphate
   enzyme: GDP-4-dehydro-6-deoxy-alpha-D-mannose 3-dehydratase [Yersinia pseudotuberculosis], encoded by colD
   follows step 5
8. H+ + 2-GDP-[(2S,3S,6R)-5-amino-6-methyl-3,6-dihydro-2H-pyran-3-ol] => 2-GDP-[(2S,3S,6R)-5-imino-6-methyloxan-3-ol] (spontaneous)
9. 2-GDP-[(2S,3S,6R)-5-imino-6-methyloxan-3-ol] + H2O => GDP-4-dehydro-3,6-dideoxy-α-D-mannose + ammonium (spontaneous)
10. GDP-4-dehydro-3,6-dideoxy-α-D-mannose + NAD(P)H + H+ => GDP-β-colitose + NAD(P)+ (EC 1.1.1.356)
   enzyme: GDP-L-colitose synthase, gene not recorded (protein GDP-L-collitose synthase subunit)
   enzyme: GDP-L-colitose synthase [Yersinia pseudotuberculosis], encoded by colC
11. GDP-4-dehydro-α-D-rhamnose => GDP-4-dehydro-6-deoxy-β-L-galactose (EC 5)
   enzyme: GDP-L-fucose synthase [Arabidopsis thaliana], encoded by GER1 (At1g73250)
   enzyme: GDP-L-fucose synthase [Escherichia coli], encoded by fcl (b2052); located in cytosol
   follows step 5, 6
12. GDP-4-dehydro-6-deoxy-β-L-galactose + NADPH + H+ => GDP-β-L-fucose + NADP+ (EC 1)
   enzyme: GDP-L-fucose synthase [Arabidopsis thaliana], encoded by GER1 (At1g73250)
   enzyme: GDP-L-fucose synthase [Escherichia coli], encoded by fcl (b2052); located in cytosol
13. GDP-4-dehydro-α-D-rhamnose + NAD(P)H + H+ => GDP-α-D-rhamnose + NAD(P)+ (EC 1.1.1.281, 1.1.1.187)
   enzyme: GDP-4-dehydro-D-rhamnose reductase, gene not recorded
   enzyme: GDP-4-keto-6-deoxy-D-mannose reductase, gene not recorded
   enzyme: GDP-4-keto-6-deoxy-D-mannose reductase [Pseudomonas aeruginosa], encoded by rmd
   enzyme: GDP-4-keto-6-deoxy-D-mannose reductase [Aneurinibacillus thermoaerophilus], encoded by rmd
   follows step 5, 6
14. GDP-4-dehydro-α-D-rhamnose + NAD(P)H + H+ => GDP-6-deoxy-α-D-talose + NAD(P)+ (EC 1.1.1.187, 1.1.1.135)
   enzyme: GDP-4-keto-6-deoxy-D-mannose reductase [Aggregatibacter actinomycetemcomitans], encoded by tld (Q9JRN7)
   follows step 5, 6

Genes (30): PGI1, pgi, GPIS, ST0242, fruI, GPI, GL50803_9115, pgiA, algA, manA, PH0925, PH0923, manB, AT2G45790, cpsG, algC, GMPP, cpsB, CYT1, gmd, fscMIII, rfbD, MUR1, rfbE, colD, colC, GER1, fcl, rmd, tld

The pathway described above is: superpathway of GDP-mannose-derived O-antigen building blocks biosynthesis

Identifier: PWY-7323
Pathway class: GDP-sugar Biosynthesis
Sub-pathways: GDP-6-deoxy-D-talose biosynthesis; GDP-D-rhamnose biosynthesis; GDP-D-perosamine biosynthesis; GDP-L-colitose biosynthesis; GDP-L-fucose biosynthesis I (from GDP-D-mannose); GDP-mannose biosynthesis
Expected taxonomic range: Bacteria; Archaea
Key reactions: GDP-L-fucose synthase; GDP-L-fucose synthase; GDP-perosamine synthase; GDP-4-keto-6-deoxy-D-mannose reductase; GDP-4-keto-6-deoxy-D-mannose reductase
